Vitamin B6 metabolism in Plasmodium berghei
Subsystem of iAM_Pb448, a genome-scale metabolic model of Plasmodium berghei. It holds 3 reactions and 2 genes.
The model file names no subsystems; reactions are grouped by the subsystem or pathway that their identifiers have in BiGG, VMH, KEGG or MetaCyc, so a group may be only a fragment of its pathway.

1. Pyridoxamine:oxygen oxidoreductase (deaminating) (PYDXO_1), EC 1.4.3.5
   H2O + O2 + Pyridoxamine ⇌ Hydrogen peroxide + Ammonium + Pyridoxal  (cytosol)

2. Pyridoxine:NADP+ 4-oxidoreductase (PYDXOR), EC 1.1.1.65
   H+ + NADPH + Pyridoxal ⇌ NADP+ + Pyridoxine  (cytosol)

3. Pyridoxal dehydrogenase (PYDXDH), EC 1.2.3.8
   H2O + O2 + Pyridoxal ⇌ 4-Pyridoxate + Hydrogen peroxide  (cytosol)
   Genes: PBANKA_114050 or PBANKA_103340